Receptor: RYK
Organism: Gallus gallus

Ligands in cell-cell communication lists:
1. WNT1 (Protein Wnt-1): listed by ConnectomeDB2025; inferred from the human pair; PMID 15454084, 16116452
2. WNT3: listed by ConnectomeDB2025; PMID 16280981
3. WNT3A (Protein Wnt-3a): listed by ConnectomeDB2025; inferred from the human pair; PMID 15454084
4. WNT5A: listed by ConnectomeDB2025; inferred from the human pair; PMID 16723543, 29930766, 33178184